Reaction: 3-[(3aS,4S,5R,7aS)-5-hydroxy-7a-methyl-1-oxo-octahydro-1H-inden-4-yl]propanoyl-CoA + NADP(+) = H(+) + NADPH + 3-[(3aS,4S,7aS)-7a-methyl-1,5-dioxo-octahydro-1H-inden-4-yl]propanoyl-CoA
Mass and charge balanced.
Compounds:
- 3-[(3aS,4S,5R,7aS)-5-hydroxy-7a-methyl-1-oxo-octahydro-1H-inden-4-yl]propanoyl-CoA (MNXM10313; chebi:83738), C34H50N7O19P3S, charge -4, SMILES CC(C)(COP(=O)([O-])OP(=O)([O-])OC[C@H]1O[C@@H](N2C=NC3=C2N=CN=C3N)[C@H](O)[C@@H]1OP(=O)([O-])[O-])[C@@H](O)C(=O)NCCC(=O)NCCSC(=O)CC[C@@H]1[C@H](O)CC[C@]2(C)C(=O)CC[C@@H]12
- NADP(+) (MNXM5; chebi:58349), C21H25N7O17P3, charge -3, SMILES NC(=O)C1=CC=C[N+]([C@@H]2O[C@H](COP(=O)([O-])OP(=O)([O-])OC[C@H]3O[C@@H](N4C=NC5=C4N=CN=C5N)[C@H](OP(=O)([O-])[O-])[C@@H]3O)[C@@H](O)[C@H]2O)=C1
- H(+) (MNXM1; mnx:PROTON), H, charge 1, SMILES [H+]
- NADPH (MNXM738702; chebi:57783), C21H26N7O17P3, charge -4, SMILES NC(=O)C1=CN([C@@H]2O[C@H](COP(=O)([O-])OP(=O)([O-])OC[C@H]3O[C@@H](N4C=NC5=C4N=CN=C5N)[C@H](OP(=O)([O-])[O-])[C@@H]3O)[C@@H](O)[C@H]2O)C=CC1
- 3-[(3aS,4S,7aS)-7a-methyl-1,5-dioxo-octahydro-1H-inden-4-yl]propanoyl-CoA (MNXM9983; chebi:78357), C34H48N7O19P3S, charge -4, SMILES CC(C)(COP(=O)([O-])OP(=O)([O-])OC[C@H]1O[C@@H](N2C=NC3=C2N=CN=C3N)[C@H](O)[C@@H]1OP(=O)([O-])[O-])[C@@H](O)C(=O)NCCC(=O)NCCSC(=O)CC[C@@H]1C(=O)CC[C@]2(C)C(=O)CC[C@@H]12

The same reaction in each source database:
- MetaCyc: 3-[(3aS,4S,5R,7aS)-5-hydroxy-7a-methyl-1-oxo-octahydro-1H-inden-4-yl]propanoyl-CoA + NADP+ <=> 3-[(3aS,4S,7aS)-7a-methyl-1,5-dioxo-octahydro-1H-inden-4-yl]propanoyl-CoA + NADPH + H+
- ModelSEED: NADP + 5-hydroxy-3-[(3aS,4S,5R,7aS)-7a-methyl-1,5-dioxo-octahydro-1H-inden-4-yl]propanoyl-CoA = NADPH + H+ + 3-[(3aS,4S,7aS)-7a-methyl-1,5-dioxo-octahydro-1H-inden-4-yl]propanoyl-CoA

Names: 5-hydroxy-3-[(3aS,4S,5R,7aS)-7a-methyl-1,5-dioxo-octahydro-1H-inden-4-yl]propanoyl-CoA 5-dehydrogenase; RXN-12747.c; 3beta-hydroxy-Delta(5)-steroid dehydrogenase
EC numbers: 1.1.1.145 (3beta-hydroxy-Delta(5)-steroid dehydrogenase)
Source identifiers: MetaCyc RXN-12747, ModelSEED rxn23150
MetaNetX MNXR117731
